OptFlux repository model iOD907: Glyoxylate and dicarboxylate metabolism and Pyruvate metabolism
Organism: Kluyveromyces lactis NRRL Y-1140
1 reaction and 1 gene.

1. R00472 C3 (Acetyl-CoA+H2O+Glyoxylate=>(S)-Malate+CoA) (01607), EC 2.3.3.9
   C00001 H2O + C00048 Glyoxylate + C00024 Acetyl-CoA -> C00149 (S)-Malate + C00010 CoA  (cytoplasmic)
   Genes: MLS1_KLULA_KLLA0F23914g
   KEGG R00472